Automatic matches of the figure's words to Homo sapiens gene names (unchecked): CARD9, CD4, AHR

Caption: Disruption of tryptophan metabolism links gut microbiota dysbiosis to inflammatory bowel disease progression and identifies therapeutic avenues. Altered tryptophan metabolism represents a critical nexus between gut microbiota dysbiosis and inflammatory bowel disease (IBD). Dietary tryptophan insufficiency, CARD9-associated genetic susceptibility, and microbial dysbiosis collectively impair the conversion of tryptophan into microbiota-derived aryl hydrocarbon receptor (AHR) ligands, including protective indole metabolites such as indole-3-propionic acid (IPA) and indole-3-lactic acid (ILA). This impairment is accompanied by kynurenine pathway imbalance and increased indoleamine 2,3-dioxygenase 1 (IDO1) activity. Diminished AHR signaling compromises epithelial barrier integrity through multiple mechanisms: weakening of tight junctions, impaired goblet cell differentiation and mucus production, and reduced expression of IL-22 and IL-10. These defects collectively disrupt epithelial repair, antimicrobial defense, angiostatic regulation, and the Th17–Treg balance, thereby promoting intestinal inflammation and driving IBD progression. Conversely, the restoration of beneficial tryptophan metabolite signaling, achieved through indole administration, probiotic intervention (Lactobacillus murinus, L. reuteri, and L. taiwanensis), or pharmacological agents such as demethylzeylasteral, reinforces barrier-associated gene programs, enhances mucin production, inhibits pathogenic E. coli adhesion, and alleviates colitis. Collectively, these pathways establish microbiota--dependent tryptophan metabolism as a central determinant of intestinal homeostasis, disease susceptibility, and therapeutic responsiveness in IBD. AHR aryl hydrocarbon receptor, CARD9 caspase recruitment domain-containing protein 9, IBD inflammatory bowel disease, IDO1 indoleamine 2,3-dioxygenase 1, ILA indole-3-lactic acid, IPA indole-3-propionic acid, Th17 T helper 17 cell, Treg regulatory T cell
Paper: Integrating host-microbiota metabolic networks: how aromatic amino acids shape immune homeostasis and affect disease progression. Yanan Zhang, et al. Cell Mol Immunol. 2026 Jun 1;23(7). PMC13315882, F4
Pathway figure: Disruption of tryptophan metabolism links gut microbiota dysbiosis to inflammatory bowel disease progression and identifies therapeutic avenues
